(2R)-2-hexyl-3-oxodecanoate (cpd31642) in ModelSEED biochemistry

formula C16H29O3, charge -1, mass 269.403; SMILES CCCCCCCC(=O)[C@@H](CCCCCC)C(=O)[O-]; InChIKey UVCZASASCDVJMK-CQSZACIVSA-M

MetaCyc CPD-19861

Formed in:
- NADP + (2R,3S)-2-hexyl-3-hydroxydecanoate <=> NADPH + H+ + (2R)-2-hexyl-3-oxodecanoate (rxn43224)
- H2O + 2 Octanoyl-CoA <=> 2 CoA + H+ + (2R)-2-hexyl-3-oxodecanoate (rxn47535)